tetrabromobisphenol A
Oryzias melastigma, Comparative Toxicogenomics Database, MeSH C020806

Effects on cell and tissue processes:
- tetrabromobisphenol A results in decreased hatching, in Embryo, Nonmammalian (PMID 28407592)
- tetrabromobisphenol A results in increased heart contraction, in Embryo, Nonmammalian (PMID 28407592)
